poly(ribitiol-phosphate) beta-1,3-N-acetylglucosaminyltransferase
KEGG ortholog K25669
Symbol: tarP
EC: 2.4.1.-

Reactions catalysed:
- n UDP-N-acetyl-D-glucosamine + G13173 <=> n UDP + G13178 (R12874)

Pathways:
- Teichoic acid biosynthesis (map00552)

Functional classification:
- KEGG Orthology (KO) > Brite Hierarchies > Protein families: metabolism > Glycosyltransferases
- Glycosyltransferases > Polysaccharide > Bacterial polysaccharide (excluding LPS)
- Glycosyltransferase reactions [br08203.html] > N-Acetylglucosaminyltransferase reactions

Cross-references:
- COG: COG0463
- CAZy: GT2

References:
- Gerlach D et al. Methicillin-resistant Staphylococcus aureus alters cell wall glycosylation to evade immunity. Nature 563:705-709 (2018) PMID:30464342
